Organism: Shewanellaceae
Source: RegPrecise 3
Regulator type: Transcription factor
Regulation mode: repressor
Genomes: Shewanella piezotolerans WP3 (10 genes); Shewanella denitrificans OS217 (7 genes); Shewanella frigidimarina NCIMB 400 (7 genes); Shewanella baltica OS155 (6 genes); Shewanella amazonensis SB2B (9 genes); Shewanella woodyi ATCC 51908 (7 genes)
Most common sites: AATGAAAGCGCTTACATT, AATGTAAGCGCTTTCATT, TATGTAAGCGCTTACATT, AAAGAAAGCGCTTACATT, AATGTAAGCGGTTACATT, TGTGTAAGCGCTTACAAA

Regulated gene orthologs, most conserved first:
- glcP (Predicted glucose transporter in beta-glucoside utilization gene cluster): 6 of 6 genomes (swp_1636, Sden_2606, Sfri_1317, Sbal_1132, Sama_1403, Swoo_1148)
- bglA2 (Periplasmic beta-glucosidase (EC 3.2.1.21)): 6 of 6 genomes (swp_1637, Sden_2605, Sfri_1318, Sbal_1133, Sama_1404, Swoo_1149)
- bglA1 (Cytoplasmic beta-glucosidase (EC 3.2.1.21)): 6 of 6 genomes (swp_1634, Sden_2607, Sfri_1316, Sbal_1131, Sama_1402, Swoo_1147)
- bglT (Predicted beta-glucoside transporter, GPH family): 6 of 6 genomes (swp_1633, Sden_2608, Sfri_1315, Sbal_1130, Sama_1401, Swoo_1146)
- bglR (Transcriptional regulator of beta-glucosides utilization, LacI family): 6 of 6 genomes (swp_1632, Sden_2609, Sfri_1314, Sbal_1129, Sama_1400, Swoo_1145)
- lamA (Beta-glucanase precursor (EC 3.2.1.73)): 4 of 6 genomes (swp_1638, Sden_2604, Sfri_1319, Sama_1396)
- omp(Bgl) (Predicted beta-glucoside specific TonB-dependent outer membrane receptor): 4 of 6 genomes (swp_1631, Sfri_1313, Sama_1397, Swoo_1144)
- glk (Glucokinase, ROK family (EC 2.7.1.2)): 3 of 6 genomes (Sbal_1134, Sama_1405, Swoo_1150)
- bglT2 (Sugar:cation symporter family protein): 1 of 6 genomes (swp_4298)
- celP (Cellobiose phosphorylase): 1 of 6 genomes (swp_4297)
- gntK (Gluconokinase (EC 2.7.1.12)): 1 of 6 genomes (swp_4296)

Regulog: BglR - Shewanellaceae
Biological process: Beta-glucosides utilization
Effector: Beta-glucoside
Regulator family: LacI
